Klhdc3 (MGI:MGI:2651568)
GO-CAM causal activity model. Organism: Mus musculus.

Other statements:
- Klhdc3 (located in chromatin) [PMID 12606021]
- Klhdc3 (located in cytoplasm) [PMID 12606021]